MNXR116655: RXN-11020.c

Reaction: diphosphate (MNXM11) + omega, mono-trans, poly-cis-heptaprenyl diphosphate (MNXM13312) = omega, mono-trans, poly-cis-hexaprenyl diphosphate (MNXM13313) + isopentenyl diphosphate (MNXM83)
Mass and charge balanced.
Compounds:
- diphosphate (MNXM11; chebi:33019), HO7P2, charge -3, SMILES [H]OP(=O)([O-])OP(=O)([O-])[O-]
- omega, mono-trans, poly-cis-heptaprenyl diphosphate (MNXM13312; metacycM:CPD-11981), C35H57O7P2, charge -3, SMILES CC(C)=CCC/C(C)=C/CC/C(C)=C\CC/C(C)=C\CC/C(C)=C\CC/C(C)=C\CC/C(C)=C\COP(=O)([O-])OP(=O)([O-])[O-]
- omega, mono-trans, poly-cis-hexaprenyl diphosphate (MNXM13313; metacycM:CPD-11979), C30H49O7P2, charge -3, SMILES CC(C)=CCC/C(C)=C/CC/C(C)=C\CC/C(C)=C\CC/C(C)=C\CC/C(C)=C\COP(=O)([O-])OP(=O)([O-])[O-]
- isopentenyl diphosphate (MNXM83; chebi:128769), C5H9O7P2, charge -3, SMILES C=C(C)CCOP(=O)([O-])OP(=O)([O-])[O-]
EC numbers: 2.5.1; 2.5.1.-

The same reaction in each source database:
- MetaCyc RXN-11020: omega, mono-trans, poly-cis-hexaprenyl diphosphate + 3-methylbut-3-en-1-yl diphosphate = omega, mono-trans, poly-cis-heptaprenyl diphosphate + diphosphate
- ModelSEED rxn21318 (RXN-11020.c): Isopentenyldiphosphate + (2Z,6Z,10Z,14Z,18E)-hexaprenyl diphosphate = PPi + H+ + (2Z,6Z,10Z,14Z,18Z,22E)-heptaprenyl diphosphate
